N1-(n-butyl)-7-azaisoindigo
Homo sapiens, Comparative Toxicogenomics Database, MeSH C558729

N1-(n-butyl)-7-azaisoindigo results in increased cleavage of protein:
- CASP3 (PMID 20865757)

Effects on cell and tissue processes:
- N1-(n-butyl)-7-azaisoindigo results in increased apoptotic chromosome condensation, in HeLa Cells (PMID 20865757)
- [Acetylcysteine results in decreased abundance of Reactive Oxygen Species] inhibits the reaction [N1-(n-butyl)-7-azaisoindigo results in increased negative regulation of ATP biosynthetic process], in A549 Cells (PMID 20865757)
- N1-(n-butyl)-7-azaisoindigo results in increased negative regulation of ATP biosynthetic process, in A549 Cells (PMID 20865757)
- N1-(n-butyl)-7-azaisoindigo results in increased negative regulation of cell population proliferation, in A549 Cells (PMID 20865757)
- N1-(n-butyl)-7-azaisoindigo results in increased negative regulation of cell population proliferation, in HeLa Cells (PMID 20865757)
- N1-(n-butyl)-7-azaisoindigo results in increased negative regulation of cell population proliferation, in Hep G2 Cells (PMID 20865757)
- N1-(n-butyl)-7-azaisoindigo results in increased negative regulation of cell population proliferation, in Esophagus, Epithelial Cells, Cell Line, Tumor (PMID 20865757)
- N1-(n-butyl)-7-azaisoindigo results in increased nuclear fragmentation involved in apoptotic nuclear change, in HeLa Cells (PMID 20865757)
- N1-(n-butyl)-7-azaisoindigo results in increased positive regulation of apoptotic process, in A549 Cells (PMID 20865757)
- [Acetylcysteine results in decreased abundance of Reactive Oxygen Species] inhibits the reaction [N1-(n-butyl)-7-azaisoindigo results in decreased positive regulation of mitochondrial membrane potential], in Cell Line, Tumor (PMID 20865757)
- [Cyclosporine results in decreased abundance of Reactive Oxygen Species] inhibits the reaction [N1-(n-butyl)-7-azaisoindigo results in decreased positive regulation of mitochondrial membrane potential], in Cell Line, Tumor (PMID 20865757)
- N1-(n-butyl)-7-azaisoindigo results in decreased positive regulation of mitochondrial membrane potential, in A549 Cells (PMID 20865757)
- N1-(n-butyl)-7-azaisoindigo results in increased positive regulation of reactive oxygen species biosynthetic process, in Cell Line, Tumor (PMID 20865757)
- N1-(n-butyl)-7-azaisoindigo results in increased positive regulation of release of cytochrome c from mitochondria, in Cell Line, Tumor (PMID 20865757)
